acetyl methyl tetramethyl tetralin
Gallus gallus, Comparative Toxicogenomics Database, MeSH C033116

Interactions in context:
- acetyl methyl tetramethyl tetralin inhibits the reaction [[6-fluorotestosterone co-treated with Norgestrel] binds to and results in increased activity of AR protein] (PMID 33049310)
- acetyl methyl tetramethyl tetralin binds to and results in increased activity of ESR1 protein (PMID 33049310)
